Enzyme class EC 1.98.1.-: Oxidoreductases > Enzymes using H2 as reductant > Other oxidoreductases

Members:

- EC 1.98.1.1: Transferred entry: 1.12.7.2 (ferredoxin hydrogenase)
